Asc1p and Rps3p act in nonfunctional rRNA decay
GO-CAM causal activity model. Organism: Saccharomyces cerevisiae S288C.

Activities:
1. ribosome binding, enabled by ASC1 [direct assay: PMID 27821475]
   part of: nonfunctional rRNA decay [PMID 28956756]

2. structural constituent of ribosome, enabled by RPS3 [direct assay: PMID 18782943]
   part of: nonfunctional rRNA decay [PMID 28956756]

Gene products: ASC1, RPS3